MNXR154426: Phosphoadenylyl selenate reductase thioredoxin

Reaction: 3'-phosphoadenylyl selenate (MNXM1103360) + Thioredoxin (MNXM741334) = adenosine 3',5'-bisphosphate (MNXM1103458) + selenite (MNXM1157) + thioredoxin disulfide (MNXM729076)
Not balanced or not checked.
Compounds:
- 3'-phosphoadenylyl selenate (MNXM1103360; chebi:28450), C10H15N5O13P2Se, charge 0, SMILES NC1=NC=NC2=C1N=CN2[C@@H]1O[C@H](COP(=O)(O)O[Se](=O)(=O)O)[C@@H](OP(=O)(O)O)[C@H]1O
- Thioredoxin (MNXM741334; keggC:C00342), C10H14N4O4S2*4, charge 0, SMILES [*]N[C@@H](CS)C(=O)N[C@@H]([*])C(=O)N[C@@H]([*])C(=O)N[C@@H](CS)C([*])=O
- adenosine 3',5'-bisphosphate (MNXM1103458; chebi:58343), C10H11N5O10P2, charge -4, SMILES NC1=NC=NC2=C1N=CN2[C@@H]1O[C@H](COP(=O)([O-])[O-])[C@@H](OP(=O)([O-])[O-])[C@H]1O
- selenite (MNXM1157; chebi:18212), O3Se, charge -2, SMILES O=[Se]([O-])[O-]
- thioredoxin disulfide (MNXM729076; chebi:18191), C6H8N2O2S2*4, charge 0, SMILES [*]N[C@@H](CSSC[C@H](N[*])C([*])=O)C([*])=O

The same reaction in each source database:
- BiGG ADSELR (Phosphoadenylyl selenate reductase thioredoxin): 2 H+ + Adenosine 3',5'-bisphosphate + Selenite + Oxidized thioredoxin = Reduced thioredoxin + 3'-Phosphoadenylylselenate
